Reaction: acetyl-CoA (MNXM1104266) + 3-oxochol-4-en-22-oyl-CoA (MNXM6835) = CoA (MNXM727276) + 3,22-dioxochol-4-en-24-oyl-CoA (MNXM9940)
Mass and charge balanced.
Compounds:
- acetyl-CoA (MNXM1104266; chebi:57288), C23H34N7O17P3S, charge -4, SMILES CC(=O)SCCNC(=O)CCNC(=O)[C@H](O)C(C)(C)COP(=O)([O-])OP(=O)([O-])OC[C@H]1O[C@@H](N2C=NC3=C2N=CN=C3N)[C@H](O)[C@@H]1OP(=O)([O-])[O-]
- 3-oxochol-4-en-22-oyl-CoA (MNXM6835; chebi:83792), C43H62N7O18P3S, charge -4, SMILES C[C@H](C(=O)SCCNC(=O)CCNC(=O)[C@H](O)C(C)(C)COP(=O)([O-])OP(=O)([O-])OC[C@H]1O[C@@H](N2C=NC3=C2N=CN=C3N)[C@H](O)[C@@H]1OP(=O)([O-])[O-])[C@H]1CC[C@H]2[C@@H]3CCC4=CC(=O)CC[C@]4(C)[C@H]3CC[C@]12C
- CoA (MNXM727276; chebi:57287), C21H32N7O16P3S, charge -4, SMILES CC(C)(COP(=O)([O-])OP(=O)([O-])OC[C@H]1O[C@@H](N2C=NC3=C2N=CN=C3N)[C@H](O)[C@@H]1OP(=O)([O-])[O-])[C@@H](O)C(=O)NCCC(=O)NCCS
- 3,22-dioxochol-4-en-24-oyl-CoA (MNXM9940; chebi:86014), C45H64N7O19P3S, charge -4, SMILES C[C@H](C(=O)CC(=O)SCCNC(=O)CCNC(=O)[C@H](O)C(C)(C)COP(=O)([O-])OP(=O)([O-])OC[C@H]1O[C@@H](N2C=NC3=C2N=CN=C3N)[C@H](O)[C@@H]1OP(=O)([O-])[O-])[C@H]1CC[C@H]2[C@@H]3CCC4=CC(=O)CC[C@]4(C)[C@H]3CC[C@]12C

The same reaction in each source database:
- MetaCyc: 3-oxo-23,24-bisnorchol-4-en-22-oyl-CoA + acetyl-CoA <= 3,22-dioxochol-4-en-24-oyl-CoA + coenzyme A
- Rhea: 3-oxochol-4-en-22-oyl-CoA + acetyl-CoA = 3,22-dioxochol-4-en-24-oyl-CoA + CoA
- ModelSEED: CoA + 3,22-dioxochol-4-en-24-oyl-CoA = Acetyl-CoA + 3-one-23,24-bisnorchol-4-en-22-yl-CoA

Names: acetyl-CoA C-acyltransferase; RXN-12710.c; RXN-12710.m; RXN-12710.x
EC numbers: 2.3.1.16 (acetyl-CoA C-acyltransferase)
Source identifiers: MetaCyc RXN-12710, Rhea 46312, ModelSEED rxn23126, ModelSEED rxn37721, ModelSEED rxn37722
MetaNetX MNXR117712
